Category: Apex
Organism: Homo sapiens
Source: UniProt tissue, tissue

Members (4):
ADRA1A, NR3C1, PTGES2, SH3RF2